Gristide 834 biosynthetic gene cluster from Streptomyces griseus subsp. griseus strain NRRL WC-3645 (MIBiG BGC0003046)

Organism: Streptomyces griseus subsp. griseus strain NRRL WC-3645 (NCBI taxon 1908)
Biosynthetic class: ribosomal, RiPP (RiPP type Biarylitide; precursor peptide sgrA, core MRHAH; ether crosslink between residues 3 and 5)
Locus: JOJE01000020, positions 182007-183244. Evidence linking the locus to the compound: In vitro expression [doi:10.1002/anie.202311533]
Annotation: completeness unknown, quality high, entry retired (validation failed).

Compounds
- Gristide 834: C26H40N12O7S, 664.7380 Da; class Macrocyclic; SMILES [H][C@](N)(CCSC)C(=O)N[C@@]([H])(CCCNC(N)=N)C(=O)N[C@@]1([H])CC2=CN=C(N2)OC2=NC=C(C[C@]([H])(NC(=O)[C@]([H])(C)NC1=O)C(O)=O)N2; structure evidence: NMR [doi:10.1002/anie.202311533]

Annotated genes
- sgrA: precursor

References: doi:10.1002/anie.202311533